A lipid-related gene of Arabidopsis thaliana (LIPID MAPS Proteome Database).

EC Number: 1.-.-.-
Summary: encodes a fatty acid hydroxylase, required for the AtBI-1-mediated suppression of programmed cell death.
Function: Fatty acid 2-hydroxylase involved in the alpha- hydroxylation of sphingolipid-associated very long-chain fatty acids (VLCFA). Probably involved in the resistance response to oxidative stress. {ECO:0000269 PubMed:22635113, ECO:0000269 PubMed:9353282}.
Induction: Up-regulated by H(2)O(2) treatment. {ECO:0000269 PubMed:22635113}.
Similarity: Belongs to the sterol desaturase family. {ECO:0000305}.
Subcellular Location: Endoplasmic reticulum membrane {ECO:0000269 PubMed:22635113}; Multi-pass membrane protein {ECO:0000269 PubMed:22635113}.
Subunit: Interacts with CYTB5-A, CYTB5-B, CYTB5-C and CYTB5-D. Interacts indirectly with BI-1 via CYTB5-D. {ECO:0000269 PubMed:19054355, ECO:0000269 PubMed:22635113}.
BioCyc pathways: sphingolipid biosynthesis (plants)
GO function: fatty acid alpha-hydroxylase activity (IGI); iron ion binding (IEA)
GO process: fatty acid biosynthetic process (IEA); negative regulation of programmed cell death (IGI); very long-chain fatty acid metabolic process (IDA)
GO component: endoplasmic reticulum (IEA); integral component of membrane (IEA)
Domains: Fatty_acid_hydroxylase

The entry described above is FAH1, fatty acid hydroxylase 1 (Arabidopsis thaliana).